Organism: Aspergillus niger

Sub-pathway: D-glyceraldehyde 3-phosphate and glycerone phosphate from D-glucose
Step 1 of 4: Glucokinase, gene glkA, UniProt Q92407, EC 2.7.1.2, 2.7.1.1
  D-glucose + ATP => D-glucose 6-phosphate + ADP + H(+) [RHEA:17825] PMID:8856049
  a D-hexose + ATP => a D-hexose 6-phosphate + ADP + H(+) [RHEA:22740] PMID:8856049
  D-mannose + ATP => D-mannose 6-phosphate + ADP + H(+) [RHEA:11028] PMID:8856049
  D-glucosamine + ATP => D-glucosamine 6-phosphate + ADP + H(+) [RHEA:10948] PMID:8856049
  Function: The enzyme has great affinity for glucose. Mannose, 2-deoxyglucose and glucosamine can serve as substrates.
  Evidence for the pathway: curator inference (PMID:8856049)
Step 3 of 4: ATP-dependent 6-phosphofructokinase, gene pfkA, UniProt P78985, EC 2.7.1.11
  beta-D-fructose 6-phosphate + ATP = beta-D-fructose 1,6-bisphosphate + ADP + H(+) [RHEA:16109]
  Cofactors: Mg(2+)
  Regulation: Allosterically activated by ADP, AMP, or fructose 2,6-bisphosphate, and allosterically inhibited by ATP or citrate.
  Location: Cytoplasm
  Function: Catalyzes the phosphorylation of D-fructose 6-phosphate to fructose 1,6-bisphosphate by ATP, the first committing step of glycolysis.
  Evidence for the pathway: by sequence model

Sub-pathway: pyruvate from D-glyceraldehyde 3-phosphate
Step 1 of 5: Glyceraldehyde-3-phosphate dehydrogenase, gene gpdA, UniProt Q12552, EC 1.2.1.12
  D-glyceraldehyde 3-phosphate + phosphate + NAD(+) = (2R)-3-phospho-glyceroyl phosphate + NADH + H(+) [RHEA:10300]
  Location: Cytoplasm
Step 5 of 5: Pyruvate kinase, gene pkiA, UniProt Q12669, EC 2.7.1.40
  pyruvate + ATP = phosphoenolpyruvate + ADP + H(+) [RHEA:18157]
  Cofactors: Mg(2+), K(+)

Pathway: glycolysis (carbohydrate degradation) in Aspergillus niger.
